Organism: Homo sapiens
Source: CORUM
Purification: x-ray crystallography
Reference: PMID 10490030

Subunits (2):
- NGF (nerve growth factor): Beta-nerve growth factor
- NTRK1 (neurotrophic receptor tyrosine kinase 1): High affinity nerve growth factor receptor

Complex: NGF-TrkA complex
Functions: cell surface receptor protein tyrosine kinase signaling pathway; nervous system development; neurogenesis; generation of neurons
